EC 6.1.1.15: proline-tRNA ligase (BRENDA) (part 1 of 6)
Reaction: ATP + L-proline + tRNAPro = AMP + diphosphate + L-prolyl-tRNAPro
Class: Ligases > Forming carbon-oxygen bonds > Ligases forming aminoacyl-tRNA and related compounds
Synonyms: Prolyl-tRNA synthetase, Prolyl-transfer RNA synthetase, Prolyl-transfer ribonucleate synthetase, Proline translase, Pro-tRNA synthetase, Prolyl RNA synthetase, Prolyl-transfer ribonucleic acid synthetase, More, Global RNA synthesis factor, Proline--tRNA ligase, ProRS, ProRSTT, prolyl-cysteinyl-tRNA synthetase, ProCysRS, glutamyl-/prolyl-tRNA synthetase, GluProRS, PRS, class II prolyl-tRNA synthetase, class II ProRS, glutamyl-prolyl tRNA synthetase, EPRS, dual-specificity prolyl-tRNA synthetase, dual-specificity prolyl-cysteinyl-tRNA synthetase, proline/cysteine-tRNA ligase, prolyl tRNA synthetase, glutamyl-prolyl-tRNA synthetase, bifunctional glutamate/proline-tRNA ligase, bifunctional aminoacyl-tRNA synthetase, proS, MSMEG_2621, ProRS-Cyt, ProRS-Org
BRENDA pathways: alanine metabolism; cysteine metabolism; proline metabolism
KEGG pathways: Aminoacyl-tRNA biosynthesis
MetaCyc pathways: tRNA charging

Protein:
- Rattus norvegicus, Bos taurus, Mus musculus, Escherichia coli, Homo sapiens, Mammalia, Ovis aries, Thermus aquaticus, Phaseolus vulgaris, Delonix regia, Beta vulgaris, Convallaria majalis, Hemerocallis fulva, Parkinsonia aculeata, Polygonatum multiflorum, Ranunculus bulbosus, Escherichia coli 9723, Asparagus officinalis, Pisum sativum, Thermus thermophilus, Candida albicans, Cricetulus griseus, Methanocaldococcus jannaschii, Aeropyrum pernix, Methanothermobacter thermautotrophicus, Haemophilus influenzae, Saccharomyces cerevisiae, Deinococcus radiodurans, Methanopyrus kandleri, Pyrococcus horikoshii, Arabidopsis thaliana, Toxoplasma gondii [Ogata 1991, Walker 1983, Norcum 1989, Heacock 1996, Kerjan 1992, Ting 1992, Bianchi 1992, Rivera 1984, Busiello 1980, Arbeeny 1979, Jeannin 1976, Norris 1974, Norris 1973a, Norris 1973b, Norris 1972, Papas 1971, Norton 1964, Peterson 1965, Yaremchuk 2000a, Yu 2001, Nathanson 2000, Beuning 2001, Yaremchuk 2001, Kamtekar 2003, Murayama 2005]
- further papers [Ambrogelly 2005, Praetorius-Ibba 2005, An 2005, Hati 2006, Praetorius-Ibba 2007, Zhang 2006, Burke 2008, Splan 2008, Koehrer 2008, Jia 2008, An 2008, Chatterjee 2012, Johnson 2013, Bartholow 2014, Kumar 2012, Saravanan Prabhu 2012, Keller 2012, Young 2016, Lee 2016b, Jain 2015]
- MuLV, produced in murine cells; Moloney murine leukemia virus [Wei 2008]
- archaeal enzyme type; Acetoanaerobium sticklandii, Borreliella burgdorferi, Cytophaga hutchinsonii, Deinococcus radiodurans, Magnetospirillum magnetotacticum, Methanocaldococcus jannaschii, Methanothermobacter thermautotrophicus, Novosphingobium aromaticivorans, Saccharomyces cerevisiae, Thermus thermophilus [Ahel 2002]
- bacterial enzyme type; Aquifex aeolicus, Escherichia coli, Rhodopseudomonas palustris [Ahel 2002]
- class II enzyme, purified recombinant wild-type and mutant enzymes; Escherichia coli [Wong 2002]
- class IIa synthetase of the eukaryote/archaeon-like structure type; Thermus thermophilus [Yaremchuk 2000b]
- enzyme with dual substrate specificity; Giardia intestinalis, Methanocaldococcus jannaschii, Methanococcus maripaludis, Thermus thermophilus [Jacquin-Becker 2002]
- gene proS; Methanocaldococcus jannaschii, Methanothermobacter thermautotrophicus, Methanococcus maripaludis [Ambrogelly 2002, Kamtekar 2003, Hati 2006]
- isoform glutamyl-prolyl-tRNA synthetase; Homo sapiens [Sampath 2004]
- purified class IIa enzyme; Thermus thermophilus, Thermus thermophilus HB8 / ATCC 27634 / DSM 579 [Cusack 1998]
- purified multisynthetase complex, the enzyme is a bifunctional glutamyl-/prolyl-tRNA synthetase; Oryctolagus cuniculus [Norcum 1999]
- wild-type enzyme and mutant enzymes C443A, C443G, and C443S; Escherichia coli [Stehlin 1997]
- A8BR89 (synonym Giardia lamblia); Giardia intestinalis, Giardia intestinalis WB / CC 30957 [Larson 2012]
- EPRS1 (P07814); Homo sapiens [Son 2013, Adachi 2017, Lee 2016a]
- Eprs1 (Q8CGC7); Mus musculus, Mus musculus C57BL/6 [Lee 2016a]
- proRS (Q8I5R7); Plasmodium falciparum [Hewitt 2017, Jain 2014, Jain 2015]
- proS (A0QVM0) (gene proS); Mycolicibacterium smegmatis, Mycolicibacterium smegmatis mc2155 / ATCC 700084 [Ravishankar 2016]
- proS (P16659); Escherichia coli [Sanford 2012]
- proS (Q58635); Methanocaldococcus jannaschii, Methanocaldococcus jannaschii DSM 2661 [Stathopoulos 2001a, Burke 2001, Lipman 2002a, Lipman 2002b]
- proS (Q5SM28); Thermus thermophilus, Thermus thermophilus HB27 / ATCC BAA-163 / DSM 7039 [Feng 2002]
- proS (Q6LZD3); Methanococcus maripaludis [Stathopoulos 2001b]
- proS (Q6N5P6); Rhodopseudomonas palustris [Crepin 2006]
- proS (Q831W7); Enterococcus faecalis [Crepin 2006, Boyarshin 2017]
- proS (Q9GQI4); Giardia intestinalis [Bunjun 2000]
- proS (Q9Y9G0); Aeropyrum pernix, Aeropyrum pernix DSM 11879 [Yokozawa 2003]

Reaction and mechanism:
- ATP + L-proline + tRNAPro = AMP + diphosphate + L-prolyl-tRNAPro (ATP is the first substrate to enter into the reaction sequence and prolyl-tRNA is the last product to dissociate from the enzyme); Escherichia coli [Papas 1971]
- ATP + L-proline + tRNAPro = AMP + diphosphate + L-prolyl-tRNAPro (bi uni ping pong mechanism); Escherichia coli [Papas 1971]
- ATP + L-proline + tRNAPro = AMP + diphosphate + L-prolyl-tRNAPro (class II synthetases are limited by a step prior to aminoacyl transfer); Deinococcus radiodurans [Zhang 2006]
- ATP + L-proline + tRNAPro = AMP + diphosphate + L-prolyl-tRNAPro (dual substrate specificity); Methanothermobacter thermautotrophicus [Kamtekar 2003]
- ATP + L-proline + tRNAPro = AMP + diphosphate + L-prolyl-tRNAPro (enzyme with dual substrate specificity which utilizes L-proline and L-cysteine as substrates, discriminating mechanism); Methanocaldococcus jannaschii [Jacquin-Becker 2002]
- ATP + L-proline + tRNAPro = AMP + diphosphate + L-prolyl-tRNAPro (induced fit substrate recognition, reaction mechanism, proline binding site structure); Thermus thermophilus [Yaremchuk 2001]
- ATP + L-proline + tRNAPro = AMP + diphosphate + L-prolyl-tRNAPro (one tRNA binds per dimeric enzyme, only 50% of active sites are active); Methanothermobacter thermautotrophicus, Methanocaldococcus jannaschii [Ambrogelly 2005]
- ATP + L-proline + tRNAPro = AMP + diphosphate + L-prolyl-tRNAPro (substrate binding mechanism, the two bases G35 and G36 are sufficient to uniquely identify the cognate tRNAPro); Thermus thermophilus [Cusack 1998]
- ATP + L-proline + tRNAPro = AMP + diphosphate + L-prolyl-tRNAPro (the C-terminal extremity folds back into the active site); Thermus thermophilus [Yaremchuk 2000b]
- ATP + L-proline + tRNAPro = AMP + diphosphate + L-prolyl-tRNAPro (two-step reaction, Asp350 is involved in the pre-transfer editing of alanine); Escherichia coli [Wong 2002]

Natural substrates and products:
- aminoacyl-tRNA is channeled in vivo by probably direct transfer to elongation factor I; Cricetulus griseus [Nathanson 2000]
- in addition to enzymic activity, glutamyl-prolyl-tRNA synthetase is phosphorylated in response to interferon-gamma, binds the ceruloplasmin 3'-untranslated region in an mRNP containing three additional proteins, and silences ceruloplasmin mRNA translation; Homo sapiens [Sampath 2004]
- phylogenetic analysis; Methanocaldococcus jannaschii [Jacquin-Becker 2002]
- the glutamyl-prolyl tRNA synthetase determines the specificity of the heterotetrameric GAIT complex suppressing translation of selected mRNAs in interferon-gamma-activated monocytic cells by binding to a 3' UTR element in target mRNAs, critical role of EPRS WHEP domains in targeting and regulating GAIT complex binding to RNA, mechanism, overview. The enzyme is essential in regulating inflammatory gene expression; Homo sapiens [Jia 2008]
- ATP + L-alanine + tRNAPro -> AMP + diphosphate + L-alanyl-tRNAPro; Escherichia coli [Bartholow 2014]
- ATP + L-cysteine + tRNAPro <=> AMP + diphosphate + L-cysteinyl-tRNAPro (two-step reaction); Methanocaldococcus jannaschii [Jacquin-Becker 2002]
- ATP + L-glutamate + tRNAGlu -> AMP + diphosphate + L-glutamyl-tRNAGlu; Mus musculus, Mus musculus C57BL/6 [Lee 2016a]
- ATP + L-proline + tRNAGlu -> AMP + diphosphate + L-prolylyl-tRNAGlu; Homo sapiens, Mus musculus, Mus musculus C57BL/6 [Lee 2016a]
- ATP + L-proline + tRNAPro -> AMP + diphosphate + L-prolyl-tRNAPro; Thermus thermophilus, Methanocaldococcus jannaschii, Methanocaldococcus jannaschii DSM 2661, Escherichia coli, Homo sapiens, Candida albicans, Giardia intestinalis, Methanococcus maripaludis, Oryctolagus cuniculus, Saccharomyces cerevisiae, Methanothermobacter thermautotrophicus, Rhodopseudomonas palustris, Acetoanaerobium sticklandii, Deinococcus radiodurans, Borreliella burgdorferi, Aquifex aeolicus, Magnetospirillum magnetotacticum, Novosphingobium aromaticivorans, Cytophaga hutchinsonii, Thermus thermophilus HB8 / ATCC 27634 / DSM 579, Enterococcus faecalis, Methanopyrus kandleri, Giardia intestinalis WB / CC 30957, Plasmodium falciparum, Mus musculus, Mus musculus C57BL/6, Arabidopsis thaliana, Mycolicibacterium smegmatis, Mycolicibacterium smegmatis mc2155 / ATCC 700084, Toxoplasma gondii [Yaremchuk 2000a, Stathopoulos 2001a, Wong 2002, Yu 2001, Yaremchuk 2000b, Jacquin-Becker 2002, Norcum 1999, Beuning 2001, Ahel 2002, Ambrogelly 2002, Yaremchuk 2001, Kamtekar 2003, Stathopoulos 2001b, Cusack 1998, Hati 2006, Zhang 2006, Crepin 2006, Burke 2008, Splan 2008, Koehrer 2008, Jia 2008, An 2008, Larson 2012, Son 2013, Sanford 2012]
- ATP + L-proline + tRNAPro -> AMP + diphosphate + L-prolyl-tRNAPro; further papers [Bartholow 2014, Lipman 2002a, Saravanan Prabhu 2012, Keller 2012, Bunjun 2000, Hewitt 2017, Adachi 2017, Boyarshin 2017, Jain 2014, Lee 2016a, Lee 2016b, Ravishankar 2016, Jain 2015]
- ATP + L-proline + tRNAPro -> AMP + diphosphate + L-prolyl-tRNAPro (a complex between ProRS and leucyl-tRNA synthetase, LeuRS, in Methanothermobacter thermautotrophicus enhances tRNAPro aminoacylation, overview); Methanothermobacter thermautotrophicus [Praetorius-Ibba 2007]
- ATP + L-proline + tRNAPro -> AMP + diphosphate + L-prolyl-tRNAPro (neither GagPol nor prolyl-tRNA synthetase are required for packaging of tRNAPro into MuLV, tRNAPro is used as primer for reverse transcription); Moloney murine leukemia virus [Wei 2008]
- ATP + L-proline + tRNAPro -> AMP + diphosphate + L-prolyl-tRNAPro (the reaction catalyzed by the enzyme plays an important role in the transport of aminoacylated tRNAs from the nucleus to the cytoplasm); Cricetulus griseus [Nathanson 2000]
- ATP + L-proline + tRNAPro <=> AMP + diphosphate + L-prolyl-tRNAPro; Methanocaldococcus jannaschii, Escherichia coli [Jacquin-Becker 2002, Johnson 2013, Kumar 2012]

Substrates and products:
- 3-thiaproline, 4-thiaproline and 4-selenaproline can replace proline in the ATP-diphosphate exchange. 4-Thiaproline and 4-selenaproline show a much higher Km; Escherichia coli, Rattus norvegicus [Busiello 1980]
- ATP-diphosphate exchange; Escherichia coli, Rattus norvegicus [Heacock 1996, Busiello 1980]
- aminoacylation specificity, the archaeal prolyl-tRNA synthetase that can aminoacylate archaeal tRNAPro with proline or cysteine, but does not aminoacylate archaeal tRNACys with cysteine, overview; Methanothermobacter thermautotrophicus, Methanocaldococcus jannaschii, Methanopyrus kandleri [Koehrer 2008]
- comparison of the overall enzyme structure and binding mode of ATP and prolyl-adenylate with those of the archael/eukaryote-type ProRS from Thermus thermophilus, overview; Enterococcus faecalis, Rhodopseudomonas palustris [Crepin 2006]
- determination of Pro-AMP and Ala-AMP hydrolysis activities of wild-type and mutant enzymes, overview; Escherichia coli [Splan 2008]
- determination of Pro-AMP and Ala-AMP hydrolysis activities, overview; Homo sapiens, Methanocaldococcus jannaschii [Splan 2008]
- enzyme does not perform deacetylation reaction of mischarged Cys-tRNAPro and Ala-tRNAPro, the enzyme also performs the ATP-diphosphate exchange reaction, no charging of tRNACys with L-cysteine; Methanocaldococcus jannaschii [Ambrogelly 2002]
- no activity with 3,4-phenyl-L-proline and pipecolic acid; Escherichia coli [Saravanan Prabhu 2012]
- no activity with L-cysteine, the enzyme also performs the ATP-diphosphate exchange reaction, enzyme possesses no editing activity against L-alanine and to prevent from misincorporation of alanine into proteins; Homo sapiens [Beuning 2001]
- substrate specificity, reducing effects of diverse different phosphorothioate substitutions in the 3'-strand of human tRNAPro on aminoacylation efficiency, mechanism, overview; Homo sapiens [An 2008]
- the enzyme also performs the ATP-diphosphate exchange reaction; Escherichia coli, Thermus thermophilus, Saccharomyces cerevisiae, Methanothermobacter thermautotrophicus, Rhodopseudomonas palustris, Acetoanaerobium sticklandii, Methanocaldococcus jannaschii, Deinococcus radiodurans, Borreliella burgdorferi, Aquifex aeolicus, Magnetospirillum magnetotacticum, Novosphingobium aromaticivorans, Cytophaga hutchinsonii [Wong 2002, Ahel 2002, Kamtekar 2003]
- the enzyme also performs the ATP-diphosphate exchange reaction, no activity with L-cysteine; Escherichia coli [Beuning 2001]
- the enzyme also performs the ATP-diphosphate exchange reaction, the enzyme possesses a pre- and post-editing mechanism for alanine; Methanocaldococcus jannaschii [Jacquin-Becker 2002]
- the upstream WHEP pair of EPRS directs high-affinity binding to GAIT element-bearing mRNAs, while the overlapping, downstream pair binds NSAP1, which inhibits mRNA binding. Interaction of EPRS with ribosomal protein L13a and GAPDH induces a conformational witch that rescues mRNA binding and restores translational control, interaction analysis, overview; Homo sapiens [Jia 2008]
- adenosine 5'-(beta,gamma-imido)triphosphate + L-proline + tRNAPro -> ?; Toxoplasma gondii, Plasmodium falciparum [Jain 2015]
- ATP + 2-selenaproline + tRNAPro -> ?; Bos taurus, Rattus norvegicus [Walker 1983, Busiello 1980]
- ATP + 3,4-dehydro-DL-proline + tRNAPro -> ?; Phaseolus vulgaris, Delonix regia, Hemerocallis fulva, Ranunculus bulbosus, Beta vulgaris, Parkinsonia aculeata [Norris 1972]
- ATP + 3-thiaproline + tRNAPro -> ?; Rattus norvegicus, Convallaria majalis [Busiello 1980, Norris 1972]
- ATP + 4-amino-L-proline + tRNAPro -> ?; Escherichia coli [Saravanan Prabhu 2012]
- ATP + 4-difluoro-L-proline + tRNAPro -> ?; Escherichia coli [Saravanan Prabhu 2012]
- ATP + 4-fluoro-L-proline + tRNAPro -> ?; Escherichia coli [Saravanan Prabhu 2012]
- ATP + 4-hydroxy-L-proline + tRNAPro -> ?; Escherichia coli [Saravanan Prabhu 2012]
- ATP + azetidine-2-carboxylic acid + tRNAPro -> ?; Escherichia coli [Saravanan Prabhu 2012]
- ATP + beta-thia-L-proline + tRNAPro -> ?; Escherichia coli [Saravanan Prabhu 2012]
- ATP + cis(exo)-3,4-methano-L-proline + tRNAPro -> ?; Delonix regia, Parkinsonia aculeata, Convallaria majalis [Norris 1972]
- ATP + cis-4-hydroxyproline + tRNAPro -> AMP + diphosphate + cis-4-hydroxyprolyl-tRNAPro; Escherichia coli [Hati 2006]
- ATP + dehydro-L-proline + tRNAPro -> ?; Escherichia coli [Saravanan Prabhu 2012]
- ATP + gamma-thia-L-proline + tRNAPro -> ?; Escherichia coli [Saravanan Prabhu 2012]
- ATP + gamma-thiaproline + tRNAPro -> ?; Rattus norvegicus [Busiello 1980]
- ATP + L-alanine + tRNAPro -> AMP + diphosphate + L-alanyl-tRNAPro (L-alanine is a poor substrate); Escherichia coli [Hati 2006]
- ATP + L-alanine + tRNAPro -> AMP + diphosphate + L-alanyl-tRNAPro (enzyme possesses both pre- and post-transfer hydrolytic editing activity to prevent from misincorporation of alanine into proteins); Escherichia coli [Beuning 2001]
- ATP + L-alanine + tRNAPro -> AMP + diphosphate + L-alanyl-tRNAPro (misacetylation of tRNAPro, no editing); Methanocaldococcus jannaschii [Ambrogelly 2002]
- ATP + L-alanine + tRNAPro -> AMP + diphosphate + L-alanyl-tRNAPro (mutant K279A, low activity); Escherichia coli [Splan 2008]
- ATP + L-alanine + tRNAPro -> AMP + diphosphate + L-alanyl-tRNAPro (the enzyme performs 1. misacetylation of tRNAPro, 2. hydrolysis of the misactivated Ala-AMP, i.e. pre-transfer editing, independent of tRNA, and 3. deacetylation of the mischarged Ala-tRNAPro, i.e. post-transfer editing); Escherichia coli [Wong 2002]
- ATP + L-alanine + tRNAPro -> AMP + diphosphate + L-alanyl-tRNAPro (very low activity); Homo sapiens, Escherichia coli [Beuning 2001, Sanford 2012]
- ATP + L-alanine + tRNAPro <=> AMP + diphosphate + L-alanyl-tRNAPro; Escherichia coli [Kumar 2012]
- ATP + L-azetidine-2-carboxylic acid + tRNAPro -> ?; Phaseolus vulgaris, Hemerocallis fulva, Ranunculus bulbosus [Norris 1972]
- ATP + L-cysteine + tRNA -> AMP + diphosphate + L-cysteinyl-tRNA (in later work it is shown that cysteine is attached to tRNA(Pro) and thus constitutes a misaminoacylation event and not a dual specificity); Methanocaldococcus jannaschii, Methanocaldococcus jannaschii DSM 2661, Methanococcus maripaludis, Thermus thermophilus, Thermus thermophilus HB27 / ATCC BAA-163 / DSM 7039 [Stathopoulos 2001a, Stathopoulos 2001b, Feng 2002]
- ATP + L-cysteine + tRNA -> AMP + diphosphate + L-cysteinyl-tRNA (in later work it is shown that cysteine is attached to tRNA(Pro) and thus constitutes a misaminoacylation event and not a dual specificity. Addition of tRNA has a small threefold stimulatory effect on cysteine activation. The lack of a major role of tRNA in activation of cysteine suggests that the dual specificity enzyme must distinguish cysteine from proline directly, without the assistance of each cognate tRNA, to achieve the necessary specificity required for protein synthesis); Methanocaldococcus jannaschii, Methanocaldococcus jannaschii DSM 2661 [Lipman 2002b]
- ATP + L-cysteine + tRNACys -> AMP + diphosphate + L-cysteinyl-tRNACys; Methanothermobacter thermautotrophicus [Kamtekar 2003]
- ATP + L-cysteine + tRNAPro -> AMP + diphosphate + L-cysteinyl-tRNAPro; Methanothermobacter thermautotrophicus, Methanocaldococcus jannaschii, Methanopyrus kandleri [Koehrer 2008]
- ATP + L-cysteine + tRNAPro -> AMP + diphosphate + L-cysteinyl-tRNAPro (dual-specificity enzyme); Giardia intestinalis, Methanococcus maripaludis [Jacquin-Becker 2002]
- ATP + L-cysteine + tRNAPro -> AMP + diphosphate + L-cysteinyl-tRNAPro (dual-specificity enzyme, enzyme contains a discrete cysteine binding pocket); Thermus thermophilus [Jacquin-Becker 2002]
- ATP + L-cysteine + tRNAPro -> AMP + diphosphate + L-cysteinyl-tRNAPro (misacetylation of tRNAPro, no editing); Methanocaldococcus jannaschii [Ambrogelly 2002]
- ATP + L-cysteine + tRNAPro -> AMP + diphosphate + L-cysteinyl-tRNAPro (misacetylation, no editing of the misactivated Cys-tRNAPro); Thermus thermophilus, Escherichia coli, Saccharomyces cerevisiae, Methanothermobacter thermautotrophicus, Rhodopseudomonas palustris, Acetoanaerobium sticklandii, Methanocaldococcus jannaschii, Deinococcus radiodurans, Borreliella burgdorferi, Aquifex aeolicus, Magnetospirillum magnetotacticum, Novosphingobium aromaticivorans, Cytophaga hutchinsonii [Ahel 2002]
- ATP + L-cysteine + tRNAPro <=> AMP + diphosphate + L-cysteinyl-tRNAPro; Escherichia coli [Kumar 2012]
- ATP + L-cysteine + tRNAPro <=> AMP + diphosphate + L-cysteinyl-tRNAPro (two-step reaction, both steps are dependent on tRNACys); Methanocaldococcus jannaschii [Jacquin-Becker 2002]
- ATP + L-cysteine + tRNAs -> AMP + diphosphate + L-cysteinyl-tRNA (in later work it is shown that cysteine is attached to tRNA(Pro) and thus constitutes a misaminoacylation event and not a dual specificity); Giardia intestinalis [Bunjun 2000]
- ATP + L-proline + L-tRNAAla -> AMP + diphosphate + L-prolyl-tRNAAla; Enterococcus faecalis [Boyarshin 2017]
- ATP + L-proline + L-tRNAPro -> AMP + diphosphate + L-prolyl-tRNAPro; Enterococcus faecalis [Boyarshin 2017]
- ATP + L-proline + L-tRNAProAla -> AMP + diphosphate + L-prolyl-tRNAProAla; Enterococcus faecalis [Boyarshin 2017]

References:
[Ogata 1991] Ogata, K.; Kurahashi, A.; Tanaka, S.; Ohsue, H.; Terao, K. Occurence of 5SrRNA in high molecular weight complexes of aminoacyl-tRNA synthetases in a rat liver supernatant (1991), J. Biochem., 110, 1030-1036.
[Walker 1983] Walker, E.J.; Treacy, G.B.; Jeffrey, P.D. Molecular weights of mitochondrial and cytoplasmic aminoacyl-tRNA synthetases of beef liver and their complexes (1983), Biochemistry, 22, 1934-1941.
[Norcum 1989] Norcum, M.T. Isolation and electron microscopic characterization of the high molecular mass aminoacyl-tRNA synthetase complex from murine erythroleukemia cells (1989), J. Biol. Chem., 264, 15043-15051.
[Heacock 1996] Heacock, D.; Forsyth, C.J.; Shiba, K.; Musier-Forsyth, K. Synthesis and aminoacyl-tRNA synthetase inhibitory activity of prolyl adenylate analogs (1996), Bioorg. Chem., 24, 273-289.
[Kerjan 1992] Kerjan, P.; Triconnet, M.; Waller, J.P. Mammalian prolyl-tRNA synthetase corresponds to the approximately 150 kDa subunit of the high-Mr aminoacyl-tRNA synthetase complex (1992), Biochimie, 74, 195-205.
[Ting 1992] Ting, S.M.; Bogner, P.; Dignam, J.D. Isolation of prolyl-tRNA synthetase as a free form and as a form associated with glutamyl-tRNA synthetase (1992), J. Biol. Chem., 267, 17701-17709.
[Stehlin 1997] Stehlin, C.; Heacock, D.H.; Liu, H.; Musier-Forsyth, K. Chemical modification and site-directed mutagenesis of the single cysteine in motif 3 of class II Escherichia coli prolyl-tRNA synthetase (1997), Biochemistry, 36, 2932-2938.
[Bianchi 1992] Bianchi, C.; Perego R.; Del Monte, U. Polypeptide composition of the 8S form of prolyl-tRNA synthetase from rat liver (1992), Biochem. Biophys. Res. Commun., 187, 1071-1076.
[Rivera 1984] Rivera, J.A.; Wang, Q.S.; Wong, J.T.F. A highly thermostable proline:tRNA ligase from Thermus aquaticus. Purification and enzyme-tRNA recognition at elevated temperatures (1984), Can. J. Biochem. Cell Biol., 62, 507-515.
[Busiello 1980] Busiello, V.; Di Girolamo, M.; Cini, C.; De Marco, C. beta-Selenaproline as competitive inhibitor of proline activation (1980), Biochim. Biophys. Acta, 606, 347-352.
[Arbeeny 1979] Arbeeny, C.M.; Briden, K.L.; Stirewalt, W.S. The activity and sedimentation properties of the aminoacyl-tRNA synthetases of rat skeletal muscle (1979), Biochim. Biophys. Acta, 564, 191-201.
[Jeannin 1976] Jeannin, G.; Burkard, G.; Weil, J.H. Aminoacylation of Phaseolus vulgaris cytoplasmic, chloroplastic and mitochondrial tRNAsPro and tRNAsLys by homologous and heterologous enzymes (1976), Biochim. Biophys. Acta, 442, 24-31.
[Norris 1974] Norris, R.D.; Fowden, L. Cold-lability of prolyl-tRNA synthetase from higher plants (1974), Phytochemistry, 13, 1677-1687.
[Norris 1973a] Norris, R.D.; Fowden, L. Pro-tRNA synthetase from Phaseolus aureus and Delonix regia (1973), Phytochemistry, 12, 2829-2841.
[Norris 1973b] Norris, R.D.; Fowden, L. A Comparison of the thermal stability and substrate binding constants of prolyl-tRNA synthetase from Phaseolus aureus and Delonix regia (1973), Phytochemistry, 12, 2109-2121.
[Norris 1972] Norris, R.D.; Fowden, L. Substrate discrimination by prolyl-tRNA synthetase from various higher plants (1972), Phytochemistry, 11, 2921-2935.
[Papas 1971] Papas, T.S.; Mehler, A.H. Kinetic studies of the prolyl transfer ribonucleic acid synthetase of Escherichia coli. Order of addition of substrates and release of products (1971), J. Biol. Chem., 246, 5924-5928.
[Norton 1964] Norton, S.J. Purification and properties of the prolyl RNA synthetase of Escherichia coli (1964), Arch. Biochem. Biophys., 106, 147-152.
[Peterson 1965] Peterson, P.J.; Fowden, L. Purification, properties and comparative specificities of the enzyme prolyl-transfer ribonucleic acid synthetase from Phaseolus aureus and Polygonatum multiflorum (1965), Biochem. J., 97, 112-124.
[Yaremchuk 2000a] Yaremchuk, A.; Kriklivyi, I.; Cusack, S.; Tukalo, M. Improved crystals of Thermus thermophilus prolyl-tRNA synthetase complexed with cognate tRNA obtained by crystallization from precipitate (2000), Acta Crystallogr. Sect. D, 56, 197-199.
[Stathopoulos 2001a] Stathopoulos, C.; Jacquin-Becker, C.; Becker, H.D.; Li, T.; Ambrogelly, A.; Longman, R.; Soll, D. Methanococcus jannaschii prolyl-cysteinyl-tRNA synthetase possesses overlapping amino acid binding sites (2001), Biochemistry, 40, 46-52.
[Wong 2002] Wong, F.C.; Beuning, P.J.; Nagan, M.; Shiba, K.; Musier-Forsyth, K. Functional role of the prokaryotic proline-tRNA synthetase insertion domain in amino acid editing (2002), Biochemistry, 41, 7108-7115.
[Yu 2001] Yu, X.Y.; Hill, J.M.; Yu, G.; Yang, Y.; Kluge, A.F.; Keith, D.; Finn, J.; Gallant, P.; Silverman, J.; Lim, A. A series of quinoline analogues as potent inhibitors of C. albicans prolyl tRNA synthetase (2001), Bioorg. Med. Chem. Lett., 11, 541-544.
[Yaremchuk 2000b] Yaremchuk, A.; Cusack, S.; Tukalo, M. Crystal structure of a eukaryote/archaeon-like protyl-tRNA synthetase and its complex with tRNAPro(CGG) (2000), EMBO J., 19, 4745-4758.
[Jacquin-Becker 2002] Jacquin-Becker, C.; Ahel, I.; Ambrogelly, A.; Ruan, B.; Soll, D.; Stathopoulos, C. Cysteinyl-tRNA formation and prolyl-tRNA synthetase (2002), FEBS Lett., 514, 34-36.
[Norcum 1999] Norcum, M.T.; Dignam, J.D. Immunoelectron microscopic localization of glutamyl-/prolyl-tRNA synthetase within the eukaryotic multisynthetase complex (1999), J. Biol. Chem., 274, 12205-12208.
[Nathanson 2000] Nathanson, L.; Deutscher, M.P. Active aminoacyl-tRNA synthetases are present in nuclei as a high molecular weight multienzyme complex (2000), J. Biol. Chem., 275, 31559-31562.
[Burke 2001] Burke, B.; Lipman, R.S.A.; Shiba, K.; Musier-Forsyth, K.; Hou, Y.M. Divergent adaptation of tRNA recognition by Methanococcus jannaschii prolyl-tRNA synthetase (2001), J. Biol. Chem., 276, 20286-20291.
[Beuning 2001] Beuning, P.J.; Musier-Forsyth, K. Species-specific differences in amino acid editing by class II prolyl-tRNA synthetase (2001), J. Biol. Chem., 276, 30779-30785.
[Ahel 2002] Ahel, I.; Stathopoulos, C.; Ambrogelly, A.; Sauerwald, A.; Toogood, H.; Hartsch, T.; Soll, D. Cysteine activation is an inherent in vitro property of prolyl-tRNA synthetases (2002), J. Biol. Chem., 277, 34743-34748.
[Ambrogelly 2002] Ambrogelly, A.; Ahel, I.; Polycarpo, C.; Bunjun-Srihari, S.; Krett, B.; Jacquin-Becker, C.; Ruan, B.; Kohrer, C.; Stathopoulos, C.; RajBhandary, U.L.; Soll, D. Methanocaldococcus jannaschii prolyl-tRNA synthetase charges tRNA(Pro) with cysteine (2002), J. Biol. Chem., 277, 34749-34754.
[Yaremchuk 2001] Yaremchuk, A.; Tukalo, M.; Grotli, M.; Cusack, S. A succession of substrate induced conformational changes ensures the amino acid specificity of Thermus thermophilus prolyl-tRNA synthetase: comparison with histidyl-tRNA synthetase (2001), J. Mol. Biol., 309, 989-1002.
[Kamtekar 2003] Kamtekar, S.; Kennedy, W.D.; Wang, J.; Stathopoulos, C.; Soll, D.; Steitz, T.A. The structural basis of cysteine aminoacylation of tRNAPro by prolyl-tRNA synthetases (2003), Proc. Natl. Acad. Sci. USA, 100, 1673-1678.
[Stathopoulos 2001b] Stathopoulos, C.; Kim, W.; Li, T.; Anderson, I.; Deutsch, B.; Palioura, S.; Whitman, W.; Soll, D. Cysteinyl-tRNA synthetase is not essential for viability of the archaeon Methanococcus maripaludis (2001), Proc. Natl. Acad. Sci. USA, 98, 14292-14297.
[Cusack 1998] Cusack, S.; Yaremchuk, A.; Krikliviy, I.; Tukalo, M. tRNAPro anticodon recognition by Thermus thermophilus prolyl-tRNA synthetase (1998), Structure, 6, 101-108.
[Murayama 2005] Murayama, K.; Kato-Murayama, M.; Katsura, K.; Uchikubo-Kamo, T.; Yamaguchi-Hirafuji, M.; Kawazoe, M.; Akasaka, R.; Hanawa-Suetsugu, K.; Hori-Takemoto, C.; Terada, T.; Shirouzu, M.; Yokoyama, S. Structure of a putative trans-editing enzyme for prolyl-tRNA synthetase from Aeropyrum pernix K1 at 1.7 A resolution (2005), Acta Crystallogr. Sect. F, 61, 26-29.
[Sampath 2004] Sampath, P.; Mazumder, B.; Seshadri, V.; Gerber, C.A.; Chavatte, L.; Kinter, M.; Ting, S.M.; Dignam, J.D.; Kim, S.; Driscoll, D.M.; Fox, P.L. Noncanonical function of glutamyl-prolyl-tRNA synthetase: Gene-specific silencing of translation (2004), Cell, 119, 195-208.
[Ambrogelly 2005] Ambrogelly, A.; Kamtekar, S.; Stathopoulos, C.; Kennedy, D.; Soll, D. Asymmetric behavior of archaeal prolyl-tRNA synthetase (2005), FEBS Lett., 579, 6017-6022.
[Praetorius-Ibba 2005] Praetorius-Ibba, M.; Rogers, T.E.; Samson, R.; Kelman, Z.; Ibba, M. Association between Archaeal prolyl- and leucyl-tRNA synthetases enhances tRNA(Pro) aminoacylation (2005), J. Biol. Chem., 280, 26099-26104.
[An 2005] An, S.; Musier-Forsyth, K. Cys-tRNA(Pro) editing by Haemophilus influenzae YbaK via a novel synthetase.YbaK.tRNA ternary complex (2005), J. Biol. Chem., 280, 34465-34472.
[Hati 2006] Hati, S.; Ziervogel, B.; Sternjohn, J.; Wong, F.C.; Nagan, M.C.; Rosen, A.E.; Siliciano, P.G.; Chihade, J.W.; Musier-Forsyth, K. Pre-transfer editing by class II prolyl-tRNA synthetase: role of aminoacylation active site in 'selective release' of noncognate amino acids (2006), J. Biol. Chem., 281, 27862-27872.
[Praetorius-Ibba 2007] Praetorius-Ibba, M.; Hausmann, C.D.; Paras, M.; Rogers, T.E.; Ibba, M. Functional association between three archaeal aminoacyl-tRNA synthetases (2007), J. Biol. Chem., 282, 3680-3687.
[Zhang 2006] Zhang, C.M.; Perona, J.J.; Ryu, K.; Francklyn, C.; Hou, Y.M. Distinct kinetic mechanisms of the two classes of aminoacyl-tRNA synthetases (2006), J. Mol. Biol., 361, 300-311.
[Crepin 2006] Crepin, T.; Yaremchuk, A.; Tukalo, M.; Cusack, S. Structures of two bacterial prolyl-tRNA synthetases with and without a cis-editing domain (2006), Structure, 14, 1511-1525.
[Burke 2008] Burke, B.; An, S.; Musier-Forsyth, K. Functional guanine-arginine interaction between tRNAPro and prolyl-tRNA synthetase that couples binding and catalysis (2008), Biochim. Biophys. Acta, 1784, 1222-1225.
[Splan 2008] Splan, K.E.; Ignatov, M.E.; Musier-Forsyth, K. Transfer RNA modulates the editing mechanism used by class II prolyl-tRNA synthetase (2008), J. Biol. Chem., 283, 7128-7134.
[Wei 2008] Wei, M.; Yang, Y.; Niu, M.; Desfosse, L.; Kennedy, R.; Musier-Forsyth, K.; Kleiman, L. Inability of HIV-1 produced in murine cells to selectively incorporate primer tRNALys3 (2008), J. Virol., 82, 12049-12059.
[Koehrer 2008] Koehrer, C.; Rajbhandary, U.L. The many applications of acid urea polyacrylamide gel electrophoresis to studies of tRNAs and aminoacyl-tRNA synthetases (2008), Methods, 44, 129-138.
[Jia 2008] Jia, J.; Arif, A.; Ray, P.S.; Fox, P.L. WHEP domains direct noncanonical function of glutamyl-prolyl tRNA synthetase in translational control of gene expression (2008), Mol. Cell, 29, 679-690.
[An 2008] An, S.; Barany, G.; Musier-Forsyth, K. Evolution of acceptor stem tRNA recognition by class II prolyl-tRNA synthetase (2008), Nucleic Acids Res., 36, 2514-2521.
[Chatterjee 2012] Chatterjee, A.; Xiao, H.; Schultz, P.G. Evolution of multiple, mutually orthogonal prolyl-tRNA synthetase/tRNA pairs for unnatural amino acid mutagenesis in Escherichia coli (2012), Proc. Natl. Acad. Sci. USA, 109, 14841-14846.
[Larson 2012] Larson, E.T.; Kim, J.E.; Napuli, A.J.; Verlinde, C.L.; Fan, E.; Zucker, F.H.; Van Voorhis, W.C.; Buckner, F.S.; Hol, W.G.; Merritt, E.A. Structure of the prolyl-tRNA synthetase from the eukaryotic pathogen Giardia lamblia (2012), Acta Crystallogr. Sect. D, 68, 1194-1200.
[Son 2013] Son, J.; Lee, E.H.; Park, M.; Kim, J.H.; Kim, J.; Kim, S.; Jeon, Y.H.; Hwang, K.Y. Conformational changes in human prolyl-tRNA synthetase upon binding of the substrates proline and ATP and the inhibitor halofuginone (2013), Acta Crystallogr. Sect. D, 69, 2136-2145.
[Sanford 2012] Sanford, B.; Cao, B.; Johnson, J.M.; Zimmerman, K.; Strom, A.M.; Mueller, R.M.; Bhattacharyya, S.; Musier-Forsyth, K.; Hati, S. Role of coupled dynamics in the catalytic activity of prokaryotic-like prolyl-tRNA synthetases (2012), Biochemistry, 51, 2146-2156.
[Johnson 2013] Johnson, J.M.; Sanford, B.L.; Strom, A.M.; Tadayon, S.N.; Lehman, B.P.; Zirbes, A.M.; Bhattacharyya, S.; Musier-Forsyth, K.; Hati, S. Multiple pathways promote dynamical coupling between catalytic domains in Escherichia coli prolyl-tRNA synthetase (2013), Biochemistry, 52, 4399-4412.
[Bartholow 2014] Bartholow, T.G.; Sanford, B.L.; Cao, B.; Schmit, H.L.; Johnson, J.M.; Meitzner, J.; Bhattacharyya, S.; Musier-Forsyth, K.; Hati, S. Strictly conserved lysine of prolyl-tRNA synthetase editing domain facilitates binding and positioning of misacylated tRNAPro (2014), Biochemistry, 53, 1059-1068.
[Feng 2002] Feng, L.; Stathopoulos, C.; Ahel, I.; Mitra, A.; Tumbula-Hansen, D., Hartsch, T.; Söll, D. Aminoacyl-tRNA formation in the extreme thermophile Thermus thermophilus (2002), Extremophiles, 6, 167-174.
[Kumar 2012] Kumar, S.; Das, M.; Hadad, C.M.; Musier-Forsyth, K. Substrate specificity of bacterial prolyl-tRNA synthetase editing domain is controlled by a tunable hydrophobic pocket (2012), J. Biol. Chem., 287, 3175-3184.
[Lipman 2002a] Lipman, R.S.; Wang, J.; Sowers, K.R.; Hou, Y.M. Prevention of mis-aminoacylation of a dual-specificity aminoacyl-tRNA synthetase (2002), J. Mol. Biol., 315, 943-999.
[Lipman 2002b] Lipman, R.S.; Beuning, P.J.; Musier-Forsyth, K.; Hou, Y.M. Amino acid activation of a dual-specificity tRNA synthetase is independent of tRNA (2002), J. Mol. Biol., 316, 421-427.
[Saravanan Prabhu 2012] Saravanan Prabhu, N.; Ayyadurai, N.; Deepankumar, K.; Chung, T.; Lim, D.; Yun, H. Reassignment of sense codons: Designing and docking of proline analogs for Escherichia coli prolyl-tRNA synthetase to expand the genetic code (2012), J. Mol. Catal. B, 78, 57-64.
[Keller 2012] Keller, T.L.; Zocco, D.; Sundrud, M.S.; Hendrick, M.; Edenius, M.; Yum, J.; Kim, Y.J.; Lee, H.K.; Cortese, J.F.; Wirth, D.F.; Dignam, J.D.; Rao, A.; Yeo, C.Y.; Mazitschek, R.; Whitman, M. Halofuginone and other febrifugine derivatives inhibit prolyl-tRNA synthetase (2012), Nat. Chem. Biol., 8, 311-317.
[Yokozawa 2003] Yokozawa, J.; Okamoto, K.; Kawarabayasi, Y.; Kuno, A.; Hasegawa, T. Molecular recognition of proline tRNA by prolyl-tRNA synthetase from hyperthermophilic archaeon, Aeropyrum pernix K1 (2003), Nucleic Acids Res. Suppl., 2003, 247-248.
[Bunjun 2000] Bunjun, S.; Stathopoulos, C.; Graham, D.; Min, B.; Kitabatake, M.; Wang, A.L.; Wang, C.C.; Vivarès, C.P.; Weiss, L.M.; Söll, D. A dual-specificity aminoacyl-tRNA synthetase in the deep-rooted eukaryote Giardia lamblia (2000), Proc. Natl. Acad. Sci. USA, 97, 12997-13002.
[Hewitt 2017] Hewitt, S.N.; Dranow, D.M.; Horst, B.G.; Abendroth, J.A.; Forte, B.; Hallyburton, I.; Jansen, C.; Baragana, B.; Choi, R.; Rivas, K.L.; Hulverson, M.A.; Dumais, M.; Edwards, T.E.; Lorimer, D.D.; Fairlamb, A.H.; Gray, D.W.; Read, K.D.; Lehane, A.M.; Kirk, K.; Myler, P.J.; Wernimont, A.; Walpole, C.; Stacy, R.; Bar, B.a.r.r. Biochemical and Structural characterization of selective allosteric inhibitors of the Plasmodium falciparum drug target, prolyl-tRNA-synthetase (2017), ACS Infect. Dis., 3, 34-44 .
[Adachi 2017] Adachi, R.; Okada, K.; Skene, R.; Ogawa, K.; Miwa, M.; Tsuchinaga, K.; Ohkubo, S.; Henta, T.; Kawamoto, T. Discovery of a novel prolyl-tRNA synthetase inhibitor and elucidation of its binding mode to the ATP site in complex with L-proline (2017), Biochem. Biophys. Res. Commun., 488, 393-399 .
[Young 2016] Young, S.K.; Baird, T.D.; Wek, R.C. Translation regulation of the glutamyl-prolyl-tRNA synthetase gene EPRS through bypass of upstream open reading frames with noncanonical initiation codons (2016), J. Biol. Chem., 291, 10824-10835 .
[Boyarshin 2017] Boyarshin, K.S.; Priss, A.E.; Rayevskiy, A.V.; Ilchenko, M.M.; Dubey, I.Y.; Kriklivyi, I.A.; Yaremchuk, A.D.; Tukalo, M.A. A new mechanism of post-transfer editing by aminoacyl-tRNA synthetases catalysis of hydrolytic reaction by bacterial-type prolyl-tRNA synthetase (2017), J. Biomol. Struct. Dyn., 35, 669-682 .
[Jain 2014] Jain, V.; Kikuchi, H.; Oshima, Y.; Sharma, A.; Yogavel, M. Structural and functional analysis of the anti-malarial drug target prolyl-tRNA synthetase (2014), J. Struct. Funct. Genomics, 15, 181-190 .
[Lee 2016a] Lee, E.Y.; Lee, H.C.; Kim, H.K.; Jang, S.Y.; Park, S.J.; Kim, Y.H.; Kim, J.H.; Hwang, J.; Kim, J.H.; Kim, T.H.; Arif, A.; Kim, S.Y.; Choi, Y.K.; Lee, C.; Lee, C.H.; Jung, J.U.; Fox, P.L.; Kim, S.; Lee, J.S.; Kim, M.H. Infection-specific phosphorylation of glutamyl-prolyl tRNA synthetase induces antiviral immunity (2016), Nat. Immunol., 17, 1252-1262 .
[Lee 2016b] Lee, J.; Joshi, N.; Pasini, R.; Dobson, R.C.; Allison, J.; Leustek, T. Inhibition of Arabidopsis growth by the allelopathic compound azetidine-2-carboxylate is due to the low amino acid specificity of cytosolic prolyl-tRNA synthetase (2016), Plant J., 88, 236-246 .
[Ravishankar 2016] Ravishankar, S.; Ambady, A.; Swetha, R.G.; Anbarasu, A.; Ramaiah, S.; Sambandamurthy, V.K. Essentiality assessment of cysteinyl and lysyl-tRNA synthetases of Mycobacterium smegmatis (2016), PLoS ONE, 11, e0147188 .
[Jain 2015] Jain, V.; Yogavel, M.; Oshima, Y.; Kikuchi, H.; Touquet, B.; Hakimi, M.A.; Sharma, A. Structure of prolyl-tRNA synthetase-halofuginone complex provides basis for development of drugs against malaria and toxoplasmosis (2015), Structure, 23, 819-829 .